Stanozolol Drug Metabolism Action Pathway (SMP0144091, PW145759)

Organism: Homo sapiens
Category: Metabolite Pathway / Drug Action

Compounds and other labels in the diagram
Stanozolol